# Levopimaradiene <=> Levopimarinol
KEGG reaction R06352

## Equation
Levopimaradiene <=> Levopimarinol

## Compounds
Levopimaradiene (C11879, C20H32)
Levopimarinol (C11883, C20H32O)

## Substrate-product pairs
Levopimaradiene / Levopimarinol (RC00257)

## Pathways
Diterpenoid biosynthesis (map00904)
Biosynthesis of secondary metabolites (map01110)

## Enzymes
(EC 1.14.13.-)

## Comment
incomplete reaction
